Text mining of the figure suggests these Homo sapiens genes: EDEM1, EDEM2, EDEM3

Caption: (A) Schematic presentation of the N-linked core oligosaccharide structure. The core is composed of two N-acetylglucosamine (GlcNAc, blue), nine mannose (Man, red), and three glucose (Glc, yellow) residues. a, b, and c are three oligosaccharide branches. (B) Schematic description of N-glycosylation, endoplasmic reticulum-associated protein degradation (ERAD), and endoplasmic reticulum (ER) stress pathways. Nascent polypeptides are translocated through Sec61 into the rough ER, where the core oligosaccharide is transferred from a dolichol phosphate onto asparagine residues in asparagine-X-serine/threonine (NXS/T) motifs (I). The two terminal glucose residues on the core oligosaccharide are trimmed by glucosidase I, (GI) (II), and GII (III), respectively, allowing for the association with the chaperones, membrane-bound calnexin (CNX) and and/or soluble calreticulin (CRT), which promote folding to a native conformation. Eventually, the last terminal glucose residue will be trimmed by GII, and the glycoprotein will attain a native conformation (IV), or misfold (VII). Glycoproteins that reach a native conformation will have the terminal α1,2-Man residue on the b branch removed by ER class I α-mannosidase (ERManI) (V), as a signal to allow it to traverse the canonical secretory pathway for surface presentation or secretion (VI). Polypeptides unable to reach a native conformation (VII) will engage in multiple rounds of the CNX/CRT cycle, facilitated by reglucosylation of the terminal glucose by UDP-Glc:unfolded glycoprotein glucosyltransferase (UGGT) (VIII), and trafficking between quality control vesicles (QCV) (IX) and the the ER-derived quality compartments (ERQC) (X) under ER stress. Terminally misfolded glycoproteins will be demannosylated to remove all α1,2-Man residues (XI), followed by association with lectins osteosarcoma amplified 9 (OS9) and XTP3-transactivated gene B protein (XTP3-B) for ERAD (XII). ERManI containing QCV are rapidly recycled through autophagy/lysosome pathways (XIII). Without interactions with client glycoproteins, EDEMosome components are degraded through an autophagy-like mechanism (XIV). Viruses can hijack EDEMosomes to form double membrane vesicles (DMVs) that serve as platforms for their replication (XV).
Paper: Arms Race between Enveloped Viruses and the Host ERAD Machinery. Dylan A. Frabutt, et al. Viruses. 2016 Sep;8(9):255. PMC5035969, F1
Pathway figure: Schematic presentation of the N-linked core oligosaccharide structure
